Reaction: a beta-ketoacyl-CoA(n) (MNXM10525) + NADH (MNXM10) = a L-3-hydroxyacyl-CoA(n) (MNXM10532) + NAD(+) (MNXM8)
Not balanced or not checked.

The same reaction in each source database:
- ModelSEED: NAD + a L-3-hydroxyacyl-CoA(n) = NADH + a beta-ketoacyl-CoA(n)

Names: rbs_90

Source identifiers: ModelSEED rxn11043
MetaNetX MNXR136440
